2-amino-2-deoxy-D-gluconate ammonia-lyase (isomerizing; 2-dehydro-3-deoxy-D-gluconate-forming)
KEGG reaction R01544

Equation
2-Amino-2-deoxy-D-gluconate <=> 2-Dehydro-3-deoxy-D-gluconate + Ammonia

Compounds
Ammonia (C00014, NH3)
2-Dehydro-3-deoxy-D-gluconate (C00204, C6H10O6)
2-Amino-2-deoxy-D-gluconate (C03752, C6H13NO6)

Substrate-product pairs
2-Dehydro-3-deoxy-D-gluconate / 2-Amino-2-deoxy-D-gluconate (RC00544)

Pathways
Pentose phosphate pathway (map00030)
Metabolic pathways (map01100)

Enzymes
glucosaminate ammonia-lyase (EC 4.3.1.9)

Orthologs
glucosaminate ammonia-lyase (K22345)

Comment
PLP-dependent enzyme (see R10773+R10774+R10775)

Cross-references
RHEA: 12491
